A biochemical reaction

Equation
threo-3-Hydroxy-D-aspartate <=> Oxaloacetate + Ammonia

Compounds
  Ammonia (C00014, NH3)
  Oxaloacetate (C00036, C4H4O5)
  threo-3-Hydroxy-D-aspartate (C19813, C4H7NO5)

Substrate-product pairs
  Oxaloacetate / threo-3-Hydroxy-D-aspartate (RC02449)

Name of this reaction: threo-3-hydroxy-D-aspartate ammonia-lyase (oxaloacetate-forming)
KEGG reaction R09683

Enzymes
  threo-3-hydroxy-D-aspartate ammonia-lyase (EC 4.3.1.27)

Comment
  D-threo-3-hydroxyaspartate dehydratase, dthadh

Cross-references
  RHEA: 27945
